MNXR177912: RXN66-182.c

Reaction: threohydrobupropion = bupropion
Not balanced or not checked.

The same reaction in each source database:
- ModelSEED rxn26842 (RXN66-182.c): 2 H+ + Bupropion = R,R-threo-hydrobupropion
